A compound

[Properties]
- Formula: C70H134N2O22P2
- Exact mass: 1416.8903
- Mol weight: 1417.76

[Reactions]
- Lipid IVB + H2O <=> this compound + (R)-3-Hydroxymyristic acid (R12198, EC 3.1.1.-)
- Palmitoylphosphatidylcholine + Deacyl-lipid IVA <=> 2-Acyl-sn-glycero-3-phosphocholine + this compound (R12200, EC 2.3.1.251)

[Pathways]
- Lipopolysaccharide biosynthesis (map00540)

[Classification]
- Lipids > SL  Saccharolipids > SL01 Acylaminosugars > SL0104 Tetraacylaminosugars

The compound described above: Deacyl-lipid IVB
KEGG compound C21983
Also called: Deacyl-IVB

[Cross-references]
- PubChem: 384585049
